her12 (ZFIN:ZDB-GENE-040824-5)
GO-CAM causal activity model. Organism: Danio rerio.

Annotated activities:
- her12 acts causally upstream of or within brain development [mutant phenotype: PMID 17274976]
- her12 acts causally upstream of or within somitogenesis [mutant phenotype: PMID 17274976]
- her12 acts causally upstream of or within Notch signaling pathway [genetic interaction: PMID 17274976]